MNXR97252: Fatty acyl-CoA desaturase (n-C22:4CoA -> n-C22:5CoA)

Reaction: NADH (MNXM10) + (7Z,10Z,13Z,16Z)-docosatetraenoyl-CoA (MNXM1104760) + H(+) (MNXM1) + O2 (MNXM735438) = (4Z,7Z,10Z,13Z,16Z)-docosapentaenoyl-CoA (MNXM1106061) + NAD(+) (MNXM8) + 2 H2O (WATER)
Mass and charge balanced.
Compounds:
- NADH (MNXM10; chebi:57945), C21H27N7O14P2, charge -2, SMILES NC(=O)C1=CN([C@@H]2O[C@H](COP(=O)([O-])OP(=O)([O-])OC[C@H]3O[C@@H](N4C=NC5=C4N=CN=C5N)[C@H](O)[C@@H]3O)[C@@H](O)[C@H]2O)C=CC1
- (7Z,10Z,13Z,16Z)-docosatetraenoyl-CoA (MNXM1104760; chebi:73856), C43H66N7O17P3S, charge -4, SMILES CCCCC/C=C\C/C=C\C/C=C\C/C=C\CCCCCC(=O)SCCNC(=O)CCNC(=O)[C@H](O)C(C)(C)COP(=O)([O-])OP(=O)([O-])OC[C@H]1O[C@@H](N2C=NC3=C2N=CN=C3N)[C@H](O)[C@@H]1OP(=O)([O-])[O-]
- H(+) (MNXM1; mnx:PROTON), H, charge 1, SMILES [H+]
- O2 (MNXM735438; chebi:15379), O2, charge 0, SMILES O=O
- (4Z,7Z,10Z,13Z,16Z)-docosapentaenoyl-CoA (MNXM1106061; chebi:76368), C43H64N7O17P3S, charge -4, SMILES CCCCC/C=C\C/C=C\C/C=C\C/C=C\C/C=C\CCC(=O)SCCNC(=O)CCNC(=O)[C@H](O)C(C)(C)COP(=O)([O-])OP(=O)([O-])OC[C@H]1O[C@@H](N2C=NC3=C2N=CN=C3N)[C@H](O)[C@@H]1OP(=O)([O-])[O-]
- NAD(+) (MNXM8; chebi:57540), C21H26N7O14P2, charge -1, SMILES NC(=O)C1=CC=C[N+]([C@@H]2O[C@H](COP(=O)([O-])OP(=O)([O-])OC[C@H]3O[C@@H](N4C=NC5=C4N=CN=C5N)[C@H](O)[C@@H]3O)[C@@H](O)[C@H]2O)=C1
- H2O (WATER; mnx:WATER), H2O, charge 0, SMILES [H]O[H]

The same reaction in each source database:
- BiGG DESAT22_1p (Fatty acyl-CoA desaturase (n-C22:4CoA -> n-C22:5CoA)): 2 H2O H2O + Nicotinamide adenine dinucleotide + Docosa-4,7,10,13,16-pentaenoyl coenzyme A = H+ + Nicotinamide adenine dinucleotide - reduced + O2 O2 + Adrenyl coenzyme A
- VMH DESAT22_1p: h + Nicotinamide adenine dinucleotide - reduced + O2 + adrenyl coenzyme A => Nicotinamide adenine dinucleotide + 2 Water + docosa-4,7,10,13,16-pentaenoyl coenzyme A
